Organism: Homo sapiens
Category: Drug Action

Compounds and other labels in the diagram:
Valrubicin

Pathway: Valrubicin Drug Metabolism Action Pathway (PW144511)